Curated chemical-gene interactions, Comparative Toxicogenomics Database
Organism: Homo sapiens

Interactions in context:
- the compound inhibits the reaction [MPO protein results in increased chemical synthesis of Hypochlorous Acid] (PMID 34085520)
- the compound inhibits the reaction [MPO protein results in increased degradation of Hydrogen Peroxide] (PMID 34085520)
- the compound inhibits the reaction [MPO protein results in increased oxidation of Nitric Oxide] (PMID 34085520)
- Heparin inhibits the reaction [the compound inhibits the reaction [MPO protein results in increased chemical synthesis of Hypochlorous Acid]] (PMID 34085520)

Effects on cell and tissue processes:
- the compound inhibits the reaction [MPO protein results in increased reactive nitrogen species metabolic process], in Cell-Free System (PMID 34085520)
- the compound inhibits the reaction [[MPO protein results in increased reactive nitrogen species metabolic process] which results in increased abundance of 3-nitrotyrosine], in Cell-Free System (PMID 34085520)

Compound: 4-amino-TEMPO (MeSH C015527)
